Strigolactones biosynthesis pathway
Apocarotenoids Involved in Plant Development and Stress Response. Abrar Felemban, et al. Front Plant Sci. 2019;10:1168. PMC6777418, F3

Strigolactones biosynthesis pathway. The conversion of all-trans-β-carotene into carlactone is successively catalyzed by the cis/trans-β-carotene isomerase D27 that reversibly converts all-trans-β-carotene into 9-cis-β-carotene, which is subsequently cleaved by CCD7 into 9-cis-β-apo-10′-carotenal and β-ionone. The next enzyme, CCD8, transforms 9-cis-β-apo-10′-carotenal into carlactone and ω-OH-(4-CH3) heptanal. Carlactone is then oxidized, catalyzed by CYP711 enzymes [Arabidopsis MAX1, rice carlactone oxidase (CO), and orobanchol synthase (OS)] into carlactonoic acid and other SLs. After methylation, carlactonoic acid is oxidized by the oxidoreductase LBO into yet unidentified product. See text for abbreviations. Created with ‘Biorender’.
